Glucoiberverin (cpd05324) in ModelSEED biochemistry

formula C11H20NO9S3, charge -1, mass 406.0; SMILES CSCCC/C(=N/OS(=O)(=O)[O-])S[C@@H]1O[C@H](CO)[C@@H](O)[C@H](O)[C@H]1O; InChIKey ZCZCVJVUJGULMO-IIPHORNXSA-M

Synonyms: 3-(methylsulfanyl)propyl-glucosinolate; 3-(methylthio)propyl-glucosinolate; 3-Methylthiopropyl glucosinolate; 3-methylthiopropyl-glucosinolate; glucoibervirin

KEGG C08412; MetaCyc 3-METHYLTHIOPROPYL-GLUCOSINOLATE

Formed in:
- 3-phosphoadenylylsulfate + 3-Methylthiopropyl-desulfoglucosinolate <=> Adenosine 3-5-bisphosphate + H+ + Glucoiberverin (rxn14133, EC 2.8.2.-)
Consumed in:
- Glucoiberverin <=> Glucoiberin (rxn23784)
- NADPH + O2 + H+ + Glucoiberverin => H2O + NADP + Glucoiberin (rxn41751)